EC 2.7.7.31: DNA nucleotidylexotransferase (BRENDA) (part 2 of 3)
Reaction: a 2'-deoxyribonucleoside 5'-triphosphate + DNAn = diphosphate + DNAn+1

Arzumanov, A.A.; Victorova, L.S.; Jasko, M.V. Synthesis of non-nucleoside triphosphate analogues, a new type of substrates for terminal deoxynucleotidyl transferase (2000), Nucleosides Nucleotides Nucleic Acids, 19, 1787-1793.
Organisms: Homo sapiens
Natural substrates and products: deoxynucleoside triphosphate + DNA -> diphosphate + DNAn+1 (roles in DNA replication and repair processes)
Substrates and products: alpha-[2-N-(9-fluorenylmethoxycarbonyl)aminoethylphosphonyl]-beta,gamma-difluoromethylenediphosphonate + DNAn -> diphosphate + ? (synthetic substrate); alpha-[2-N-(9-fluorenylmethoxycarbonyl)aminoethylphosphonyl]-beta,gamma-diphosphate + DNAn -> diphosphate + ? (synthetic substrate); dTTP + DNAn -> diphosphate + DNAn+1
KM: 0.000009 mM for alpha-[2-N-(9-fluorenylmethoxycarbonyl)aminoethylphosphonyl]-beta,gamma-difluoromethylenediphosphonate (37°C, pH 7.2); 0.000032 mM for dTTP (37°C, pH 7.2); 0.000033 mM for alpha-[2-N-(9-fluorenylmethoxycarbonyl)aminoethylphosphonyl]-beta,gamma-diphosphate (37°C, pH 7.2)

Ramadan, K.; Maga, G.; Shevelev, I.V.; Villani, G.; Blanco, L.; Hubscher, U. Human DNA polymerase lambda possesses terminal deoxyribonucleotidyl transferase activity and can elongate RNA primers: implications for novel functions (2003), J. Mol. Biol., 328, 63-72.
Organisms: Homo sapiens
Reaction and mechanism: a 2'-deoxyribonucleoside 5'-triphosphate + DNAn = diphosphate + DNAn+1 (DNA polymerase lambda has enzymic activity, preferentially adding pyrimidines to 3-OH ends of DNA oligonucleotides and elongationg RNA primers hybridized to a DNA template)
Substrates and products: deoxynucleoside triphosphate + DNA -> diphosphate + DNAn+1; dTTP + DNAn -> diphosphate + DNAn+1
KM: 0.00008 mM for DNA (37°C, pH 7.5, primer d(N)36, DNA polymerase lambda); 0.0001 mM for DNA (37°C, pH 7.5, primer d(T)20, DNA polymerase lambda); 0.0002 mM for DNA (37°C, pH 7.5, primer d(T)200, DNA polymerase lambda); 0.0085 mM for dTTP (37°C, pH 7.5, primer d(N)36, DNA polymerase lambda); 0.01 mM for dTTP (37°C, pH 7.5, primer d(T)20, DNA polymerase lambda); 0.014 mM for dTTP (37°C, pH 7.5, primer d(T)200, DNA polymerase lambda)

Boule, J.B.; Rougeon, F.; Papanicolaou, C. Comparison of the two murine terminal deoxynucleotidyltransferase isoforms. A 20-amino acid insertion in the highly conserved carboxyl-terminal region modifies the thermosensitivity but not the catalytic activity. (2000), J. Biol. Chem., 275, 33184.
Organisms: Mus musculus
Protein: long and short isoform
Source tissue: bone marrow; thymus
Subunits: both isoforms have similar activities, but long isodform is highly unstable at 35°C
Thermal stability: 35 °C (60 min, 60% residual activity of short isoform, 20% residual activity of long isoform)

Koziolkiewicz, M.; Maciaszek, A.; Stec, W.J.; Semizarov, D.; Victorova, L.; Krayevsky, A. Effect of P-chirality of oligo(deoxyribonucleoside phosphorothioate)s on the activity of terminal deoxyribonucleotidyl transferase (1998), FEBS Lett., 434, 77-82.
Organisms: Bos taurus
Reaction and mechanism: a 2'-deoxyribonucleoside 5'-triphosphate + DNAn = diphosphate + DNAn+1 (effect of P-chirality of primer)
Substrates and products: deoxynucleoside triphosphate + DNAn -> diphosphate + DNAn+1 (phosphorthioate primers with internucleotide linkages in [RP] configuration are used efficiently, while linkages in [SP] configuration decrease significantly primer extension reaction)

Arzumanov, A.A.; Victorova, L.S.; Jasko, M.V.; Yesipov, D.S.; Krayevsky, A.A. Terminal deoxynucleotidyl transferase catalyzes the reaction of DNA phosphorylation (2000), Nucleic Acids Res., 28, 1276-1281.
Organisms: Bos taurus
Protein: several commercial preparations
Substrates and products: enzyme additionally has oligodeoxynucleotidyl kinase activity, substrates are triphosphates modified at Palpha,beta,gamma-residues
Source tissue: thymus

Delarue, M.; Boule, J.B.; Lescar, J.; Expert-Bezancon, N.; Jourdan, N.; Sukumar, N.; Rougeon, F.; Papanicolaou, C. Crystal structures of a template-independent DNA polymerase: murine terminal deoxynucleotidyltransferase (2002), EMBO J., 21, 427-439.
Organisms: Mus musculus

Sukumar, N.; Boule, J.B.; Expert-Bezancon, N.; Jourdan, N.; Lescar, J.; Rougeon, F.; Papanicolaou, C.; Delarue, M. Crystallization of the catalytic domain of murine terminal deoxynucleotidyl transferase (2000), Acta Crystallogr. Sect. D, 56, 1662-1664.
Organisms: Mus musculus

Boule, J.B.; Johnson, E.; Rougeon, F.; Papanicolaou, C. High-level expression of murine terminal deoxynucleotidyl transferase in Escherichia coli grown at low temperature and overexpressing argU tRNA (1998), Mol. Biotechnol., 10, 199-208.
Organisms: Mus musculus
Application: biotechnology efficient production of recombinant enzyme in E. coli

Mathewson, R.C.; Kjeldsberg, C.R.; Perkins, S.L. Detection of terminal deoxynucleotidyl transferase (TdT) in nonhematopoietic small round cell tumors of children (1997), Pediatr. Pathol. Lab. Med., 17, 835-844.
Organisms: Homo sapiens
Protein: child
Source tissue: leukemia cell; lymphoma cell
Application: medicine (little reliability of enzyme as marker of lymphoblastic lymphoma and leukemia)

Hansen, J.D. Characterization of rainbow trout terminal deoxynucleotidyl transferase structure and expression. TdT and RAG1 co-expression define the trout primary lymphoid tissues (1997), Immunogenetics, 46, 367-375.
Organisms: Oncorhynchus mykiss
Protein: rainbow trout
Substrates and products: deoxynucleoside triphosphate + DNAn -> diphosphate + DNAn+1
Source tissue: thymus
Post-translational modification: contains four PKC phosphorylation sites
Subunits: x * 57000, deduced from gene sequence
Molecular weight: 57000 Da (x * 57000, deduced from gene sequence)

Thai, T.H.; Kearney, J.F. Isoforms of terminal deoxynucleotidyltransferase: Developmental aspects and function (2005), Adv. Immunol., 86, 113-136.
Organisms: Bos taurus, Homo sapiens, Mus musculus, Rattus norvegicus
Source tissue: B-cell (precursor) [Mus musculus, Homo sapiens, Rattus norvegicus, Bos taurus]; leukemia cell [Mus musculus, Rattus norvegicus, Bos taurus]; leukemia cell (multiple patterns of isoforms are expressed in each tumor) [Homo sapiens]; lymphocyte (reduced expression and activity of the mTdT isoforms clearly distinguishes lymphocyte development in the fetus from that in the adult) [Mus musculus]; T-cell (precursor) [Mus musculus, Homo sapiens, Rattus norvegicus, Bos taurus]
Names used: bTdT [Bos taurus]; hTdT [Homo sapiens]; mTdT [Mus musculus]; TdT [Rattus norvegicus]; terminal deoxynucleotidyltransferase [Mus musculus, Homo sapiens, Rattus norvegicus, Bos taurus]

Uchiyama, Y.; Tagami, J.; Kamisuki, S.; Kasai, N.; Oshige, M.; Chiku, H.; Ibe, S.; Koiwai, O.; Sugawara, F.; Sakaguchi, K. Selective inhibitors of terminal deoxyribonucleotidyltransferase (TdT): baicalin and genistin (2005), Biochim. Biophys. Acta, 1725, 298-304.
Organisms: Homo sapiens
Protein: recombinant
Inhibitors (-): Baicalin (competitive versus the DNA primer and non-competitive versus the dNTP substrate, IC50: 0.0186 mM); genistein (competitive versus the DNA primer and non-competitive versus the dNTP substrate, IC50: 0.0287 mM)
Ki: 0.00981 mM for Baicalin (versus dNTP substrate); 0.0152 mM for Baicalin (versus DNA primer); 0.0231 mM for genistein (versus DNA primer); 0.0338 mM for genistein (versus dNTP substrate)
IC50: 0.0186 mM for Baicalin (competitive versus the DNA primer and non-competitive versus the dNTP substrate, IC50: 0.0186 mM); 0.0287 mM for genistein (competitive versus the DNA primer and non-competitive versus the dNTP substrate, IC50: 0.0287 mM)
Names used: TdT; terminal deoxyribonucleotidyltransferase

Repasky, J.A.; Corbett, E.; Boboila, C.; Schatz, D.G. Mutational analysis of terminal deoxynucleotidyltransferase-mediated N-nucleotide addition in V(D)J recombination (2004), J. Immunol., 172, 5478-5488.
Organisms: Mus musculus
Variants: del1-232 (mutant shows no appreciable activity); del1-280 (mutant shows no appreciable activity); del421-501 (mutant shows no appreciable activity); del453-501 (mutant shows no appreciable activity); G257A/V258A/G259A (mutant shows no appreciable activity); mutational analysis demonstrates that the N-terminal portion of Tft, including the BRCA-1 C-terminal domains, is nor required for TdT activity, although the BRCT domain clearly contributes quantitatively to N-nucleotide addition activity. The second helix-hairpin-helix domain of TdT, but not the first, is required for activity. Deletional analysis suggests that the entire C-terminal region of TdT is necessary for N-nucleotide addition in vivo
Names used: terminal deoxynucleotidyltransferase

Doyen, N.; Boule, J.B.; Rougeon, F.; Papanicolaou, C. Evidence that the long murine terminal deoxynucleotidyltransferase isoform plays no role in the control of V(D)J junctional diversity (2004), J. Immunol., 172, 6764-6767.
Organisms: Mus musculus
Natural substrates and products: deoxynucleoside triphosphate + DNAn -> diphosphate + DNAn+1 (the long murine terminal deoxynucleotidyltransferase isoform does not play a role in the control of V(D)J junctional diversity)

Thai, T.H.; Kearney, J.F. Distinct and opposite activities of human terminal deoxynucleotidyltransferase splice variants (2004), J. Immunol., 173, 4009-4019.
Organisms: Homo sapiens
Natural substrates and products: alternative splicing seems to regulate TdT isoform expression. Both long isoforms, hTdTL1 and hTdTL2 have 3'-5' exonuclease activity. Overexpression of the short isoform hTdTS or the long isoform hTdTL2 greatly reduces the efficiency of recombinantion, which is reverted to normal levels by simultaneous expression of both enzymes
Source tissue: B-lymphocyte (exclusively express hTdTS and hTdTl2); lymphoid cell (transformed, hTdTL2 expression is restricted to transformed lymphoid cell lines); T-lymphocyte (exclusively express hTdTS and hTdTl2)
Names used: hTdTL1 (long isoform); hTdTL2 (long isoform); hTdTS (short isoform); terminal deoxynucleotidyltransferase

Ramadan, K.; Shevelev, I.V.; Maga, G.; Huebscher, U. De novo DNA synthesis by human DNA polymerase l, DNA polymerase m and terminal deoxyribonucleotidyl transferase (2004), J. Mol. Biol., 339, 395-404.
Organisms: Homo sapiens
Substrates and products: deoxynucleoside triphosphate + DNAn -> diphosphate + DNAn+1 (the enzyme possesses the ability to synthesize in vitro short fragments of DNA in the absence of a primer-template or even a primer or a template in the reaction. The DNA synthesized de novo appears to have an unusual structure)
Names used: TdT; terminal deoxyribonucleotidyl transferase

Locatelli, G.A.; Di Santo, R.; Crespan, E.; Costi, R.; Roux, A.; Hubscher, U.; Shevelev, I.; Blanca, G.; Villani, G.; Spadari, S.; Maga, G. Diketo hexenoic acid derivatives are novel selective non-nucleoside inhibitors of mammalian terminal deoxynucleotidyl transferases, with potent cytotoxic effect against leukemic cells (2005), Mol. Pharmacol., 68, 538-550.
Organisms: Bos taurus
Natural substrates and products: deoxynucleoside triphosphate + DNA -> diphosphate + DNAn+1 (the enzyme has a key role in V(D)J recombination during lymphocyte and repertoire development)
Inhibitors (-): 6-(1-phenyl-1H-indol-3-yl)-2,4-dioxy-5-hexenoic acid (IC50: 0.0472 mM); 6-(1-phenylmethyl-1H-indol-3-yl)-2,4-dioxy-5-hexenoic acid (IC50: 0.0079 mM); 6-(4-benzoyl-1-phenylmethyl-1H-pyrrol-2-yl)-2,4-dioxo-5-hexenoic acid (IC50: 0.0162 mM)
IC50: 0.0079 mM for 6-(1-phenylmethyl-1H-indol-3-yl)-2,4-dioxy-5-hexenoic acid (IC50: 0.0079 mM); 0.0162 mM for 6-(4-benzoyl-1-phenylmethyl-1H-pyrrol-2-yl)-2,4-dioxo-5-hexenoic acid (IC50: 0.0162 mM); 0.0472 mM for 6-(1-phenyl-1H-indol-3-yl)-2,4-dioxy-5-hexenoic acid (IC50: 0.0472 mM)
Source tissue: leukemia cell (more than 90% of leukemic cells in acute lymphocytic leukemia and approximately 30% of leukemic cells in the chronic myelogenous leukemia crisis show elevated TDP activity); thymus
Names used: TdT

Lue, N.F.; Bosoy, D.; Moriarty, T.J.; Autexier, C.; Altman, B.; Leng, S. Telomerase can act as a template- and RNA-independent terminal transferase (2005), Proc. Natl. Acad. Sci. USA, 102, 9778-9783.
Organisms: Saccharomyces cerevisiae
Substrates and products: deoxynucleoside triphosphate + DNA -> diphosphate + DNAn+1 (in the presence of Mn2+ yeast telomerase can switch to a template-independent mode of DNA synthesis as terminal transferase)
Metals and ions: Mn2+ (in the presence of Mn2+ yeast telomerase can switch to a template-independent mode of DNA synthesis as terminal transferase)

Mizushina, Y.; Yagita, E.; Kuramochi, K.; Kuriyama, I.; Shimazaki, N.; Koiwai, O.; Uchiyama, Y.; Yomezawa, Y.; Sugawara, F.; Kobayashi, S.; Sakaguchi, K.; Yoshida, H. 5-(Hydroxymethyl)-2-furfural: a selective inhibitor of DNA polymerase lambda and terminal deoxynucleotidyltransferase (2006), Arch. Biochem. Biophys., 446, 69-76.
Organisms: Bos taurus
Protein: calf
Inhibitors (-): 5-(hydroxymethyl)-2-furfural (HMF, a pyrolysate of carbohydrate isolated from instant coffee (CoVea arabica L.))
IC50: 0.0055 mM for 5-(hydroxymethyl)-2-furfural
Names used: terminal deoxynucleotidyltransferase

Weaver, C.V.; Liu, S.P.; Lu, J.F.; Lin, B.S. The effects of benzene exposure on apoptosis in epithelial lung cells: localization by terminal deoxynucleotidyl transferase-mediated dUTP-biotin nick end labeling (TUNEL) and the immunocytochemical localization of apoptosis-related gene products (2007), Cell Biol. Toxicol., 23, 201-220.
Organisms: Rattus norvegicus
Source tissue: alveolus; bronchiole; respiratory bronchiole; terminal bronchiole
Names used: deoxynucleotidyl transferase

Fowler, J.D.; Suo, Z. Biochemical, structural, and physiological characterization of terminal deoxynucleotidyl transferase (2006), Chem. Rev., 106, 2092-2110.
Organisms: Bos taurus, Mus musculus
Source tissue: thymus [Bos taurus]
Molecular weight: 60000 Da [Bos taurus]
Names used: deoxynucleotidyl transferase [Mus musculus, Bos taurus]; terminal deoxynucleotidyl transferase (TDT) [Mus musculus, Bos taurus]

Cho, Y.; Kool, E.T. Enzymatic synthesis of fluorescent oligomers assembled on a DNA backbone (2006), ChemBioChem, 7, 669-672.
Organisms: Bos taurus
Protein: calf
Source tissue: thymus
Cloning: expression in Escherichia coli
Names used: DNA-polymerizing enzyme; terminal deoxynucleotidyl transferase (TDT)

Di Santo, R.; Maga, G. Human terminal deoxynucleotidyl transferases as novel targets for anticancer chemotherapy (2006), Curr. Med. Chem., 13, 2353-2368.
Organisms: Homo sapiens, Mus musculus
Metals and ions: Co2+ [Mus musculus, Homo sapiens]; Mg2+ [Mus musculus, Homo sapiens]; Mn2+ [Mus musculus, Homo sapiens]
Inhibitors (-): (1R,2S)-1-(6-aminopurin-9-yl)-2-(Hydroxymethyl)cyclopentane [Homo sapiens]; 3'-azido-TTP [Homo sapiens]; Ap5A [Homo sapiens]; cordycepin (selectively cytotoxic against TdT+ leukemic cells, particularly in combination with the adenosine deaminase inhibitor deoxycoformycin) [Homo sapiens]; D-/L-carbocyclic dideoxynucleoside triphosphates [Homo sapiens]; ddATP [Homo sapiens]; ddCTP [Homo sapiens]; ddGTP [Homo sapiens]; ddTTP [Homo sapiens]; P1,P5-diadenosine 5'-pentaphosphate [Homo sapiens]
Ki: 0.00025 mM for Ap5A [Homo sapiens]; 0.0005 mM for (1R,2S)-1-(6-aminopurin-9-yl)-2-(Hydroxymethyl)cyclopentane [Homo sapiens]; 0.0009-0.006 mM for cordycepin [Homo sapiens]; 0.0013 mM for ddATP [Homo sapiens]; 0.0013 mM for ddGTP [Homo sapiens]; 0.0028 mM for ddCTP [Homo sapiens]; 0.005-0.01 mM for D-/L-carbocyclic dideoxynucleoside triphosphates [Homo sapiens]; 0.01 mM for 3'-azido-TTP [Homo sapiens]; 0.0175 mM for ddTTP [Homo sapiens]
Source tissue: bone marrow [Homo sapiens]; thymus [Homo sapiens]
Names used: terminal deoxynucleotidyl transferase [Homo sapiens]; terminal deoxynucleotidyl transferase (TDT) [Mus musculus]

Bertocci, B.; De Smet, A.; Weill, J.C.; Reynaud, C.A. Nonoverlapping functions of DNA polymerases mu, lambda, and terminal deoxynucleotidyltransferase during immunoglobulin V(D)J recombination in vivo (2006), Immunity, 25, 31-41.
Organisms: Mus musculus
Names used: terminal deoxynucleotidyltransferase

Beetz, S.; Diekhoff, D.; Steiner, L.A. Characterization of terminal deoxynucleotidyl transferase and polymerase micro in zebrafish (2007), Immunogenetics, 59, 735-744.
Organisms: Danio rerio
Protein: dntt (Q5J2Q9)
Substrates and products: deoxynucleoside triphosphate + DNAn -> diphosphate + DNAn+1
Source tissue: intestine (and the tissue around the intestine); intestine (intestine and the tissue around the intestine); kidney (pronephros and mesonephros); lymphoid tissue (the primary lymphoid organs); mesonephros; pronephros; spleen; thymus
Cloning: expressed in Escherichia coli TOP10 F' cells
Names used: TdT; terminal deoxynucleotidyl transferase; terminal deoxynucleotidyl transferase (TDT)

Anne, A.; Bonnaudat, C.; Demaille, C.; Wang, K. Enzymatic redox 3-end-labeling of DNA oligonucleotide monolayers on gold surfaces using terminal deoxynucleotidyl transferase (TdT)-mediated single base extension (2007), J. Am. Chem. Soc., 129, 2734-2735.
Organisms: Bos taurus
Protein: calf
Natural substrates and products: ssDNA + ferrocene-labeled dideoxy-UTP -> ssDNA-ddUFc + diphosphate
Metals and ions: Co2+
Source tissue: thymus
Cloning: expression in Escherichia coli
Names used: terminal deoxynucleotidyl transferase (TDT)

Tian, C.; Luskin, G.K.; Dischert, K.M.; Higginbotham, J.N.; Shepherd, B.E.; Crowe, J.E. Evidence for preferential Ig gene usage and differential TdT and exonuclease activities in human naive and memory B cells (2007), Mol. Immunol., 44, 2173-2183.
Organisms: Homo sapiens
Names used: TdT

Nishida, M.; Hada, T.; Kuramochi, K.; Yoshida, H.; Yonezawa, Y.; Kuriyama, I.; Sugawara, F.; Yoshida, H.; Mizushina, Y. Diallyl sulfides: Selective inhibitors of family X DNA polymerases from garlic (Allium sativum L.) (2008), Food Chem., 108, 551-560.
Organisms: Bos taurus
Substrates and products: deoxynucleoside triphosphate + DNAn -> diphosphate + DNAn+1; dTTP + DNAn -> ?
Inhibitors (-): diallyl trisulfide; Allium sativa extract is a mixture of diallyl trisulfide, diallyl tetrasulfide, and diallyl pentasulfide exhibiting an IC50 value of 0.371 mM at 37°C and a KI value of 0.0121 mM at 37°C
IC50: 0.144 mM for diallyl trisulfide (at 37°C)
KM: 1.02 mM for dTTP (at 37°C)
Names used: TdT; terminal deoxynucleotidyl transferase

Kubota, T.; Maezawa, S.; Koiwai, K.; Hayano, T.; Koiwai, O. Identification of functional domains in TdIF1 and its inhibitory mechanism for TdT activity (2007), Genes Cells, 12, 941-959.
Organisms: Homo sapiens
Substrates and products: deoxynucleoside triphosphate + DNAn -> diphosphate + DNAn+1
Activators (+): TdT interacting factor 1 releases TdT in the presence of dsDNA to exhibit TdT activity
Inhibitors (-): TdT interacting factor 1 negatively regulates TdT activity, TdT interacting factor 1 binds to the Pol beta-like region in TdT and blocks TdT access to DNA ends
Names used: TdT; terminal deoxynucleotidyltransferase

Zhao, B.; Gong, Z.; Ma, Z.; Wang, D.; Jin, Y. Simple and sensitive microRNA labeling by terminal deoxynucleotidyl transferase (2012), Acta Biochim. Biophys. Sin. (Shanghai), 44, 129-135.
Organisms: Bos taurus
Source tissue: commercial preparation
Application: analysis (reliable and accurate 3'-end miRNA-labeling method for microarray detection by terminal-deoxynucleotidyl transferase TdT. Using its ability to add polynucleotides at a RNA receptor molecule by using deoxycytidine triphosphate, miRNA is successfully labeled by adding fluorescence deoxycytidine triphosphates to its 3'-end. The TdT-labeling method can detect as little as 0.04 fmol of synthetic small RNA, and produce precise and accurate measurements that span a linear dynamic range from 0.04 to 5 fmol of synthetic small RNA)

Marsin, S.; Forterre, P. A rolling circle replication initiator protein with a nucleotidyl-transferase activity encoded by the plasmid pGT5 from the hyperthermophilic archaeon Pyrococcus abyssi (1998), Mol. Microbiol., 27, 1183-1192.
Organisms: Pyrococcus abyssi, Pyrococcus abyssi GE5 / CNCM I-1302 / DSM 25543
Protein: rep75 (O54003) [Pyrococcus abyssi, Pyrococcus abyssi GE5 / CNCM I-1302 / DSM 25543]
Substrates and products: dATP + DNAn -> diphosphate + DNAn+1 (terminal transferase activity at the 3'-OH extremity of the nicking site) [Pyrococcus abyssi, Pyrococcus abyssi GE5 / CNCM I-1302 / DSM 25543]
Metals and ions: Mn2+ (nucleotidyl-transferase activity of Rep75 is Mn2+ dependent, no nucleotidyl-transferase activity with Mg2+) [Pyrococcus abyssi]
Temperature optimum: 75 °C (the nucleotidyl-transferase activity of Rep75 is less thermophilic than its nicking activity (105°C)) [Pyrococcus abyssi]
Thermal stability: 100 °C (1 h, no loss of activity after 1 h) [Pyrococcus abyssi]
Names used: Rep75 [Pyrococcus abyssi]

Boubakour-Azzouz, I.; Bertrand, P.; Claes, A.; Lopez, B.S.; Rougeon, F. Terminal deoxynucleotidyl transferase requires KU80 and XRCC4 to promote N-addition at non-V(D)J chromosomal breaks in non-lymphoid cells (2012), Nucleic Acids Res., 40, 8381-8391.
Organisms: Mus musculus
Protein: Dntt (P09838)
Function: physiological function (in Chinese hamster ovary cells, ectopic expression of the enzmye efficiently promotes N-additions at the junction of chromosomal double-strand breaks generated by the meganuclease I-SceI. The size of the N-additions is comparable with that at V(D)J junctions. No N-addition is observed in KU80- or XRCC4-deficient cells)

Horakova, P.; Macickova-Cahova, H.; Pivonkova, H.; Spacek, J.; Havran, L.; Hocek, M.; Fojta, M. Tail-labelling of DNA probes using modified deoxynucleotide triphosphates and terminal deoxynucleotidyl transferase. Application in electrochemical DNA hybridization and protein-DNA binding assays (2011), Org. Biomol. Chem., 9, 1366-1371.
Organisms: Bos taurus
Protein: DNTT (P06526)
Substrates and products: d[5-(3-aminophenyl)]CTP + DNA -> diphosphate + ? (5-substituted dCTPs give products elongated by 1 to 5 nucleotides, with most intense bands corresponding to 2-3 extra nucleotides); d[5-(3-aminophenyl)]UTP + DNA -> diphosphate + ? (5-substituted dUTPs give products elongated by 4 to 5 nucleotides, the maximum length of the tail is about 14 nucleotides); d[5-(3-nitrophenyl)]CTP + DNA -> diphosphate + ? (5-substituted dCTPs give products elongated by 1 to 5 nucleotides, with most intense bands corresponding to 2-3 extra nucleotides); d[5-(3-nitrophenyl)]UTP + DNA -> diphosphate + ? (5-substituted dUTPs give products elongated by 4 to 5 nucleotides, the maximum length of the tail is about 14 nucleotides); d[7-deaza-7-(3-aminophenyl)]ATP + DNA -> diphosphate + ? (the most intense band observed for reaction with 7-deaza,7-substituted dATPs corresponds to one nucleotide attached, but the products are rather polydisperse in lengths, reaching several tens of extra nucleotides); d[7-deaza-7-(3-aminophenyl)]GTP + DNA -> diphosphate + ?; d[7-deaza-7-(3-nitrophenyl)]ATP + DNA -> diphosphate + ? (the most intense band observed for reaction with 7-deaza,7-substituted dATPs corresponds to one nucleotide attached, but the products are rather polydisperse in lengths, reaching several tens of extra nucleotides); d[7-deaza-7-(3-nitrophenyl)]GTP + DNA -> diphosphate + ? (most useful substrate, efficiently incorporated by the transferase to form long tail-labels at any oligonucleotide)
Source tissue: commercial preparation
Application: analysis (DNA tail-labelling using terminal deoxynucleotidyl transferase and modified deoxynucleoside triphosphates. Amino- and nitrophenyl-modified dNTPs are good substrates giving 3'-end stretches of different lengths depending on the nucleotide and concentration. d[7-Deaza-7-(3-nitrophenyl)]GTP is efficiently incorporated by the transferase to form long tail-labels at any oligonucleotide, resulting in a considerable enhancement of voltammetric signals due to the nitro group reduction. Discrimination between complementary and non-complementary target DNAs sequences by tail-labelled hybridization probes is easily accomplished, and tumour suppressor p53 protein is able to recognize a specific binding site within tail-labelled DNA substrates)
Names used: TdT

Maezawa, S.; Fukushima, R.; Matsushita, T.; Kato, T.; Takagaki, Y.; Nishiyama, Y.; Ando, S.; Matsumoto, T.; Kouda, K.; Hayano, T.; Suzuki, M.; Koiwai, K.; Koiwai, O. Ubiquitylation of terminal deoxynucleotidyltransferase inhibits its activity (2012), PLoS ONE, 7, e39511.
Organisms: Bos taurus
Function: metabolism (enzyme is ubiquitylated by a BPOZ-2/Cul3 complex, as the ubiquitin ligase, and then degraded by the 26 S proteasome. Enzyme is ubiquitylated by the Cul3-based ubiquitylation system in vitro and may also be directly ubiquitylated by the E2 proteins UbcH5a/b/c and UbcH6, E3-independently. Ubiquitylation inhibits the nucleotidyltransferase activity)
Source tissue: thymus
Cloning: expression in Escherichia coli and in 293T cell

Maezawa, S.; Nakano, S.; Kuniya, T.; Koiwai, O.; Koiwai, K. Double-strand break repair based on short-homology regions is suppressed under terminal deoxynucleotidyltransferase expression, as revealed by a novel vector system for analysing DNA repair by nonhomologous end joining (2016), FEBS open bio, 6, 16-23.
Organisms: Homo sapiens
Function: physiological function (in cells overexpressing terminal deoxynucleotidyltransferase, the enzyme suppresses DNA repair that is based on short (one- or two-base) homology regions, to efficiently add deoxynucleotides during VDJ recombination in lymphoid cells)
Cloning: transfection of U2OS cell
Application: analysis (construction of a nonhomologous end-joining assay vector NAV, containing mKate2, Venus and ccdB genes. Cotransfection of NAV with a construct expressing the restriction enzyme I-SceI generates a double-strand break in NAV that excises mKate2 and ccdB. Repair of this double-strand break produces an intact vector that expresses Venus, a green fluorescent protein. Cells bearing the repaired NAV lack the ccdB gene which slows cell proliferation, the cultures are enriched in cells containing repaired double-strand breaks)

Troshchynsky, A.; Dzneladze, I.; Chen, L.; Sheng, Y.; Saridakis, V.; Wu, G.E. Functional analyses of polymorphic variants of human terminal deoxynucleotidyl transferase (2015), Genes Immun., 16, 388-398.
Organisms: Homo sapiens
Protein: DNTT (P04053)
Function: physiological function (the genetic variations generated by the hTdT single-nucleotide polymorphisms will vary the human immune repertoire and thus its responses. In vitro, six natural variants of TdT differ from wild-type TdT in polymerization ability, with four having significantly lower activity. In vivo, the presence of TdT varies both the efficiency of recombination and N-addition, with two variants generating coding joints with significantly fewer N-additions)
Variants: A445T (natural variant of TdT, decrease in polymerase ability); D280H (natural variant of TdT); L397S (natural variant of TdT, impaired polymerase activity in vitro and impaired N-additions in an in vivo V(D)J assay); R431C (natural variant of TdT, loss of polymerase activity); R460Q (natural variant of TdT); T450S (natural variant of TdT. Mutation leads to a decrease in the amount of product)
Names used: DNTT; TdT

Gouge, J.; Rosario, S.; Romain, F.; Beguin, P.; Delarue, M. Structures of intermediates along the catalytic cycle of terminal deoxynucleotidyltransferase: dynamical aspects of the two-metal ion mechanism (2013), J. Mol. Biol., 425, 4334-4352.
Organisms: Mus musculus
Protein: Dntt (P09838)
Metals and ions: Co2+ (effect of Mn2+, Co2+ and Zn2+, analysis in X-ray structures that mimic the pre-catalytic state, the post-catalytic state and a competent state); Mn2+ (effect of Mn2+, Co2+ and Zn2+, analysis in X-ray structures that mimic the pre-catalytic state, the post-catalytic state and a competent state); Zn2+ (effect of Mn2+, Co2+ and Zn2+, analysis in X-ray structures that mimic the pre-catalytic state, the post-catalytic state and a competent state)
Crystal structure: high-resolution X-ray structures that mimic the pre-catalytic state, the post-catalytic state and a competent state that can be transformed into the two other ones. Zn2+ (or Co2+) in Metal A site changes coordination from octahedral to tetrahedral after the chemical step, which explains the known higher affinity of Tdt for the primer strand when these ions are present, and metal A has to leave to allow the translocation of the primer strand and to clear the active site. Except for Zn2+, the sugar puckering of the primer strand 3' terminus changes from C2'-endo to C3'-endo during catalysis. Metal A is the last component that binds to the active site to complete its productive assembly
Names used: DNTT

Ma, C.; Liu, H.; Li, W.; Chen, H.; Jin, S.; Wang, J.; Wang, J. Label-free monitoring of DNA methyltransferase activity based on terminal deoxynucleotidyl transferase using a thioflavin T probe (2016), Mol. Cell. Probes, 30, 118-121.
Organisms: unidentified
Protein: ?????
Source tissue: commercial preparation
Application: analysis (methodology for fluorescence turn-on detection of DNA methyltransferase (MTase) activity based on terminal deoxynucleotidyl transferase TdT using a thioflavin T probe. The method is highly selective and sensitive. The fluorescence intensity is directly proportional to Dam MTase concentration in the range from 0.1 to 8.0 U/ml with a detection limit of 0.1 U/ml. As no labeling with a fluorophore quencher pair is required, the method is simple and low cost)

Loch, J.; Rosario, S.; Delarue, M. Structural basis for a new templated activity by terminal deoxynucleotidyl transferase: implications for V(D)J recombination (2016), Structure, 24, 1452-1463.
Organisms: Mus musculus
Protein: Dntt (P09838)
Function: physiological function (TdT also has a templated-polymerase activity, in the presence of higher concentrations of a downstream DNA duplex, and performs a micro-homology single base-pair search to align the DNA synapsis. Both templated and untemplated activities of TdT are needed to explain the distributions of lengths of N regions observed experimentally in T cell receptors and antibodies)
Variants: D179A (mutation improves templated-polymerase activity); S187R (mutation improves templated-polymerase activity); S187R/D179A (mutation improves templated-polymerase activity)
Crystal structure: TdT in complex with dsDNA A5/T5G and ddCTP, to 2.80 A resolution, TdT in complex with dsDNA A5/T5GG and ddCTP to 1.99 A resolution and TdT in complex with ssDNA A5, dsDNA A5/T5GG-P, and ddCTP to 2.66 A resolution

Chua, J.P.S.; Go, M.K.; Osothprarop, T.; Mcdonald, S.; Karabadzhak, A.G.; Yew, W.S.; Peisajovich, S.; Nirantar, S. Evolving a thermostable terminal deoxynucleotidyl transferase (2020), ACS Synth. Biol., 9, 1725-1735 .
Organisms: Bos taurus
Protein: DNTT (P06526)
Natural substrates and products: a 2'-deoxyribonucleoside 5'-triphosphate + DNAn -> diphosphate + DNAn+1
Substrates and products: Cy5-dCTP + 2bA FAM oligo -> diphosphate + ? (2bA FAM oligo is a primer with FAM at 2 bases from the 3' end (5'-CGCTTGCACAGGTGCGTT/iFluorT/CA-3')); wild type enzyme is unable to incorporate bulky 3'-blocked nucleotides due to steric clashes
Metals and ions: Mg2+ (10 mM used in assay conditions)
KM: 0.00646 mM for 2bA FAM oligo (mutant enzyme K177N/E178G/K271E/F280L/M283K/H405P, at pH 7.2 and 37°C); 0.00819 mM for 2bA FAM oligo (mutant enzyme K177N/E178G/K271E/F280L/M283K/H405P, at pH 7.2 and 37°C); 0.0176 mM for 2bA FAM oligo (wild type enzyme, at pH 7.2 and 37°C)
kcat: 0.0925 s-1 for 2bA FAM oligo (mutant enzyme K177N/E178G/K271E/F280L/M283K/H405P, at pH 7.2 and 47°C); 0.893 s-1 for 2bA FAM oligo (wild type enzyme, at pH 7.2 and 37°C); 1.2 s-1 for 2bA FAM oligo (mutant enzyme K177N/E178G/K271E/F280L/M283K/H405P, at pH 7.2 and 37°C)
kcat/KM: 2.25 mM-1 s-1 for 2bA FAM oligo (wild type enzyme, at pH 7.2 and 47°C); 14.3 mM-1 s-1 for 2bA FAM oligo (mutant enzyme K177N/E178G/K271E/F280L/M283K/H405P, at pH 7.2 and 47°C); 50.7 mM-1 s-1 for 2bA FAM oligo (wild type enzyme, at pH 7.2 and 37°C); 146 mM-1 s-1 for 2bA FAM oligo (mutant enzyme K177N/E178G/K271E/F280L/M283K/H405P, at pH 7.2 and 37°C)
Variants: K177N/E178G/K271E/F280L/M283K/H405P (the thermostable mutant TdT3-2 shows a 10 C increased melting temperature as compared to the wild type enzyme. The mutant is capable of incorporating higher amount of ddCTP onto double stranded blunt end DNA)
Temperature optimum: 37 °C
Thermal stability: 41-47 °C (the melting temperature of the wild type enzyme is 41.5-45.7 C. At 47 C, the wild type enzyme is denatured within 5 min. At 58 C,the wild type enzyme is not active)
Cloning: expressed in Escherichia coli BL21(DE3) cells
Purification: Ni-Sepharose column chromatography and Q Sepharose column chromatography
Names used: TdT; terminal deoxynucleotidyl transferase